Proposed mechanism by which decanal protects photoaging in dermal fibroblasts
Decanal Protects against UVB-Induced Photoaging in Human Dermal Fibroblasts via the cAMP Pathway. Wesuk Kang, et al. Nutrients. 2020 May;12(5):1214. PMC7282267, F7

The proposed mechanism by which decanal protects photoaging in dermal fibroblasts. As depicted, higher production of cAMP in response to decanal increases the procollagen levels. The mechanism of cAMP-mediated procollagen production is not yet fully defined. On the other hand, cAMP production in response to decanal decreases the MMPs levels, with the possible involvement of the PKA/MAPK/AP-1 pathway. Then, collagen is less cleaved by decreased MMPs, resulting in increased hyaluronan synthase 2 (HAS2) gene expression and hyaluronic acid levels.

Automatic matches of the figure's words to Homo sapiens gene names (unchecked): MAPK14, MAPK11, MAPK13, MAPK12, MAPK3, MAPK1, MAPK8, MAPK9, MAPK10, JUN, FOS, MMP9, MMP15, MMP16, MMP17, MMP19, MMP24, MMP28, MMP21, MMP1, MMP2, MMP3, MMP7, MMP8, MMP10, MMP11, MMP12, MMP13, MMP14, MMP23B, MMP20, MMP27, MMP25, HAS1
